Transport reactions in Rickettsia helvetica (part 1 of 3)
Subsystem of Lesiczka2024 - Genome-scale metabolic model of Rickettsia helvetica (BioModels MODEL2404170002), a genome-scale metabolic model of Rickettsia helvetica. It holds 399 reactions and 87 genes.
The model assigns no subsystems; reactions are grouped by the KEGG pathway of their KEGG reaction, so a group may be only a fragment of its pathway.

1. 1,2 diacylglycerol transport via flipping (periplasm to cytoplasm, n-C14:0) (12DGR140tipp)
   1,2-Diacyl-sn-glycerol (ditetradecanoyl, n-C14:0) [periplasm] → 1,2-Diacyl-sn-glycerol (ditetradecanoyl, n-C14:0) [cytosol]

2. 1,2 diacylglycerol transport via flipping (periplasm to cytoplasm, n-C16:0) (12DGR160tipp)
   1,2-Diacyl-sn-glycerol (dihexadecanoyl, n-C16:0) [periplasm] → 1,2-Diacyl-sn-glycerol (dihexadecanoyl, n-C16:0) [cytosol]

3. 1,2 diacylglycerol transport via flipping (periplasm to cytoplasm, n-C18:0) (12DGR180tipp)
   1,2-Diacyl-sn-glycerol (dioctadecanoyl, n-C18:0) [periplasm] → 1,2-Diacyl-sn-glycerol (dioctadecanoyl, n-C18:0) [cytosol]

4. 1,2 diacylglycerol transport via flipping (periplasm to cytoplasm, n-C18:1) (12DGR181tipp)
   1,2-Diacyl-sn-glycerol (dioctadec-11-enoyl, n-C18:1) [periplasm] → 1,2-Diacyl-sn-glycerol (dioctadec-11-enoyl, n-C18:1) [cytosol]

5. 2-Acyl-sn-glycero-3-phosphoethanolamine (n-C12:0) transporter via facilitated diffusion (periplasm) (2AGPE120tipp)
   2-Acyl-sn-glycero-3-phosphoethanolamine (n-C12:0) [periplasm] → 2-Acyl-sn-glycero-3-phosphoethanolamine (n-C12:0) [cytosol]

6. 2-Acyl-sn-glycero-3-phosphoethanolamine (n-C14:0) transporter via facilitated diffusion (periplasm) (2AGPE140tipp)
   2-Acyl-sn-glycero-3-phosphoethanolamine (n-C14:0) [periplasm] → 2-Acyl-sn-glycero-3-phosphoethanolamine (n-C14:0) [cytosol]

7. 2-Acyl-sn-glycero-3-phosphoethanolamine (n-C14:1) transporter via facilitated diffusion (periplasm) (2AGPE141tipp)
   2-Acyl-sn-glycero-3-phosphoethanolamine (n-C14:1) [periplasm] → 2-Acyl-sn-glycero-3-phosphoethanolamine (n-C14:1) [cytosol]

8. 2-Acyl-sn-glycero-3-phosphoethanolamine (n-C16:0) transporter via facilitated diffusion (periplasm) (2AGPE160tipp)
   2-Acyl-sn-glycero-3-phosphoethanolamine (n-C16:0) [periplasm] → 2-Acyl-sn-glycero-3-phosphoethanolamine (n-C16:0) [cytosol]

9. 2-Acyl-sn-glycero-3-phosphoethanolamine (n-C16:1) transporter via facilitated diffusion (periplasm) (2AGPE161tipp)
   2-Acyl-sn-glycero-3-phosphoethanolamine (n-C16:1) [periplasm] → 2-Acyl-sn-glycero-3-phosphoethanolamine (n-C16:1) [cytosol]

10. 2-Acyl-sn-glycero-3-phosphoethanolamine (n-C18:0) transporter via facilitated diffusion (periplasm) (2AGPE180tipp)
   2-Acyl-sn-glycero-3-phosphoethanolamine (n-C18:0) [periplasm] → 2-Acyl-sn-glycero-3-phosphoethanolamine (n-C18:0) [cytosol]

11. 2-Acyl-sn-glycero-3-phosphoethanolamine (n-C18:1) transporter via facilitated diffusion (periplasm) (2AGPE181tipp)
   2-Acyl-sn-glycero-3-phosphoethanolamine (n-C18:1) [periplasm] → 2-Acyl-sn-glycero-3-phosphoethanolamine (n-C18:1) [cytosol]

12. 2-Acyl-sn-glycero-3-phosphoglycerol (n-C12:0) transporter via facilitated diffusion (periplasm) (2AGPG120tipp)
   2-Acyl-sn-glycero-3-phosphoglycerol (n-C12:0) [periplasm] → 2-Acyl-sn-glycero-3-phosphoglycerol (n-C12:0) [cytosol]

13. 2-Acyl-sn-glycero-3-phosphoglycerol (n-C14:0) transporter via facilitated diffusion (periplasm) (2AGPG140tipp)
   2-Acyl-sn-glycero-3-phosphoglycerol (n-C14:0) [periplasm] → 2-Acyl-sn-glycero-3-phosphoglycerol (n-C14:0) [cytosol]

14. 2-Acyl-sn-glycero-3-phosphoglycerol (n-C14:1) transporter via facilitated diffusion (periplasm) (2AGPG141tipp)
   2-Acyl-sn-glycero-3-phosphoglycerol (n-C14:1) [periplasm] → 2-Acyl-sn-glycero-3-phosphoglycerol (n-C14:1) [cytosol]

15. 2-Acyl-sn-glycero-3-phosphoglycerol (n-C16:0) transporter via facilitated diffusion (periplasm) (2AGPG160tipp)
   2-Acyl-sn-glycero-3-phosphoglycerol (n-C16:0) [periplasm] → 2-Acyl-sn-glycero-3-phosphoglycerol (n-C16:0) [cytosol]

16. 2-Acyl-sn-glycero-3-phosphoglycerol (n-C16:1) transporter via facilitated diffusion (periplasm) (2AGPG161tipp)
   2-Acyl-sn-glycero-3-phosphoglycerol (n-C16:1) [periplasm] → 2-Acyl-sn-glycero-3-phosphoglycerol (n-C16:1) [cytosol]

17. 2-Acyl-sn-glycero-3-phosphoglycerol (n-C18:0) transporter via facilitated diffusion (periplasm) (2AGPG180tipp)
   2-Acyl-sn-glycero-3-phosphoglycerol (n-C18:0) [periplasm] → 2-Acyl-sn-glycero-3-phosphoglycerol (n-C18:0) [cytosol]

18. 2-Acyl-sn-glycero-3-phosphoglycerol (n-C18:1) transporter via facilitated diffusion (periplasm) (2AGPG181tipp)
   2-Acyl-sn-glycero-3-phosphoglycerol (n-C18:1) [periplasm] → 2-Acyl-sn-glycero-3-phosphoglycerol (n-C18:1) [cytosol]

19. 2 methylbutanoic acid transport H symport (2MBAt6)
   2 methyl butanoic acid [cytosol] + H+ [cytosol] ⇌ 2 methyl butanoic acid [extracellular space] + H+ [extracellular space]

20. 2-Oxobutanoate transport (transport mechanism unknown - evidence from biolog data) (2OBUT_Et)
   2-Oxobutanoate [extracellular space] ⇌ 2-Oxobutanoate [cytosol]

21. 3-methylbutanoic acid transport via diffusion (extracellular to periplasm) (3MBtex)
   3-Methylbutanoic acid [extracellular space] ⇌ 3-Methylbutanoic acid [periplasm]
   Genes: Ir9_Rh_00313

22. Fatty-acid--CoA ligase (isovalerate transport via vectoral Co-A coupling) (FACOAL50It2pp)
   3-Methylbutanoic acid [periplasm] + ATP [cytosol] + CoA [cytosol] + H+ [periplasm] → AMP [cytosol] + H+ [cytosol] + Isovaleryl-CoA [cytosol] + Diphosphate [cytosol]

23. LalaDgluMdap (tripeptide) transport via diffusion (extracellular to periplasm) (3PEPTtex)
   L-alanine-D-glutamate-meso-2,6-diaminoheptanedioate [extracellular space] ⇌ L-alanine-D-glutamate-meso-2,6-diaminoheptanedioate [periplasm]

24. Tripeptide (LalaDgluMdap) transport via ABC system (periplasm) (3PEPTabcpp)
   L-alanine-D-glutamate-meso-2,6-diaminoheptanedioate [periplasm] + ATP [cytosol] + H2O [cytosol] → L-alanine-D-glutamate-meso-2,6-diaminoheptanedioate [cytosol] + ADP [cytosol] + H+ [cytosol] + Phosphate [cytosol]

25. 4-Hydroxybenzoate transport (extracellular) (4HBZtex)
   4-Hydroxybenzoate [extracellular space] ⇌ 4-Hydroxybenzoate [periplasm]
   Genes: Ir9_Rh_00313

26. UHBZ1t LPAREN pp RPAREN (UHBZ1t_pp)
   4-Hydroxybenzoate [periplasm] + H+ [periplasm] → 4-Hydroxybenzoate [cytosol] + H+ [cytosol]

27. 4-hydroxybenzoate transport out via antiporter (4HBZt3pp)
   4-Hydroxybenzoate [cytosol] + H+ [periplasm] → 4-Hydroxybenzoate [periplasm] + H+ [cytosol]
   Genes: Ir9_Rh_00908

28. Trans-4-Hydroxy-L-proline transport (transport mechanism unknown - evidence from biolog data) (4HPRO_LT_Et)
   Trans 4 Hydroxy L proline [extracellular space] ⇌ Trans 4 Hydroxy L proline [cytosol]

29. Tetrapeptide (LalaDgluMdapDala) transport via ABC system (periplasm) (4PEPTabcpp)
   L-alanine-D-glutamate-meso-2,6-diaminoheptanedioate-D-alanine [periplasm] + ATP [cytosol] + H2O [cytosol] → L-alanine-D-glutamate-meso-2,6-diaminoheptanedioate-D-alanine [cytosol] + ADP [cytosol] + H+ [cytosol] + Phosphate [cytosol]

30. D amino valeric acid transport via diffusion  extracellular to periplasm (5APTNtex)
   5-Aminopentanoate [extracellular space] ⇌ 5-Aminopentanoate [periplasm]

31. D amino valeric acid transport via ABC system  periplasm (5APTNabcpp)
   5-Aminopentanoate [periplasm] + ATP [cytosol] + H2O [cytosol] → 5-Aminopentanoate [cytosol] + ADP [cytosol] + H+ [cytosol] + Phosphate [cytosol]

32. Acetoacetate transport (transport mechanism unknown - evidence from biolog data) (ACAC_Et)
   Acetoacetate [extracellular space] ⇌ Acetoacetate [cytosol]

33. Acetaldehyde reversible transport (ACALDt)
   Acetaldehyde [extracellular space] ⇌ Acetaldehyde [cytosol]
   Genes: none (spontaneous)

34. Acetate transport via diffusion (extracellular to periplasm) (ACtex)
   Acetate [extracellular space] ⇌ Acetate [periplasm]
   Genes: Ir9_Rh_00313

35. Acetate transport in via proton symport (ACt5pp)
   Acetate [periplasm] + 2 H+ [periplasm] → Acetate [cytosol] + 2 H+ [cytosol]
   Genes: Ir9_Rh_00802

36. Adenosine transport via diffusion (extracellular to periplasm) (ADNtex)
   Adenosine [extracellular space] ⇌ Adenosine [periplasm]

37. Adenosine transport in via proton symport (periplasm) (ADNt2pp)
   Adenosine [periplasm] + H+ [periplasm] → Adenosine [cytosol] + H+ [cytosol]

38. GlcNAc-anhMurNAc tripeptide transport in via proton symport (periplasm) (AGM3Pt2pp)
   N-Acetyl-D-glucosamine(anhydrous)N-Acetylmuramyl-tripeptide [periplasm] + H+ [periplasm] → N-Acetyl-D-glucosamine(anhydrous)N-Acetylmuramyl-tripeptide [cytosol] + H+ [cytosol]
   Genes: Ir9_Rh_01157

39. GlcNAc-anhMurNAc tetrapeptide transport in via proton symport (periplasm) (AGM4Pt2pp)
   N-Acetyl-D-glucosamine(anhydrous)N-Acetylmuramyl-tetrapeptide [periplasm] + H+ [periplasm] → N-Acetyl-D-glucosamine(anhydrous)N-Acetylmuramyl-tetrapeptide [cytosol] + H+ [cytosol]
   Genes: Ir9_Rh_01157

40. GlcNAc-anhMurNAc transport in via proton symport (periplasm) (AGMt2pp)
   N-Acetyl-D-glucosamine(anhydrous)N-Acetylmuramic acid [periplasm] + H+ [periplasm] → N-Acetyl-D-glucosamine(anhydrous)N-Acetylmuramic acid [cytosol] + H+ [cytosol]
   Genes: Ir9_Rh_01157

41. Alpha-ketoglutarate transport via diffusion (extracellular to periplasm) (AKGtex)
   2-Oxoglutarate [extracellular space] ⇌ 2-Oxoglutarate [periplasm]

42. 2-oxoglutarate reversible transport via symport (periplasm) (AKGt2rpp)
   2-Oxoglutarate [periplasm] + H+ [periplasm] → 2-Oxoglutarate [cytosol] + H+ [cytosol]
   Genes: Ir9_Rh_00465

43. L Alaninylhistidine transport via diffusion  extracellular to periplasm (ALAHIStex)
   L alaninylhistidine [extracellular space] ⇌ L alaninylhistidine [periplasm]

44. L Alaninylhistidine  Ala His  transport via ABC system  periplasm (ALAHISabcpp)
   L alaninylhistidine [periplasm] + ATP [cytosol] + H2O [cytosol] → ADP [cytosol] + L alaninylhistidine [cytosol] + H+ [cytosol] + Phosphate [cytosol]

45. L Alaninylleucine transport via diffusion  extracellular to periplasm (ALALEUtex)
   L alaninylleucine [extracellular space] ⇌ L alaninylleucine [periplasm]

46. L Alaninylleucine  Ala Leu  transport via ABC system  periplasm (ALALEUabcpp)
   L alaninylleucine [periplasm] + ATP [cytosol] + H2O [cytosol] → ADP [cytosol] + L alaninylleucine [cytosol] + H+ [cytosol] + Phosphate [cytosol]

47. L Alaninylthreonine transport via diffusion  extracellular to periplasm (ALATHRtex)
   L alaninylthreonine [extracellular space] ⇌ L alaninylthreonine [periplasm]

48. L Alaninylthreonine  Ala thr  transport via ABC system  periplasm (ALATHRabcpp)
   L alaninylthreonine [periplasm] + ATP [cytosol] + H2O [cytosol] → ADP [cytosol] + L alaninylthreonine [cytosol] + H+ [cytosol] + Phosphate [cytosol]

49. L Alaninyltryptophan transport via diffusion  extracellular to periplasm (ALATRPtex)
   L alaninyltryptophan [extracellular space] ⇌ L alaninyltryptophan [periplasm]

50. L Alaninyltryptophan  Ala Trp  transport via ABC system  periplasm (ALATRPabcpp)
   L alaninyltryptophan [periplasm] + ATP [cytosol] + H2O [cytosol] → ADP [cytosol] + L alaninyltryptophan [cytosol] + H+ [cytosol] + Phosphate [cytosol]

51. L-alanine transport via ABC system (ALAabc)
   L-Alanine [extracellular space] + ATP [cytosol] + H2O [cytosol] → ADP [cytosol] + L-Alanine [cytosol] + H+ [cytosol] + Phosphate [cytosol]
   Genes: Ir9_Rh_00484

52. L-arginine transport via ABC system (ARGabc), EC 3.6.3.21
   L-Arginine [extracellular space] + ATP [cytosol] + H2O [cytosol] → ADP [cytosol] + L-Arginine [cytosol] + H+ [cytosol] + Phosphate [cytosol]
   Genes: Ir9_Rh_00484 or (Ir9_Rh_00484 and Ir9_Rh_00724 and Ir9_Rh_00757)

53. Arginine/agmatine antiport (periplasm) (ARGAGMt7pp)
   Agmatine [cytosol] + L-Arginine [periplasm] ⇌ Agmatine [periplasm] + L-Arginine [cytosol]
   Genes: Ir9_Rh_01454

54. Agmatine/putrescine antiporter (periplasm) (AGMPTRCtpp)
   Agmatine [periplasm] + Putrescine [cytosol] ⇌ Agmatine [cytosol] + Putrescine [periplasm]

55. Putrescine/ornithine antiporter (periplasm) (PTRCORNt7pp)
   Ornithine [cytosol] + Putrescine [periplasm] ⇌ Ornithine [periplasm] + Putrescine [cytosol]

56. Arginine/ornithine antiporter (periplasm) (ARGORNt7pp)
   L-Arginine [periplasm] + Ornithine [cytosol] ⇌ L-Arginine [cytosol] + Ornithine [periplasm]

57. ARGtiDF (ARGt5r)
   L-Arginine [extracellular space] ⇌ L-Arginine [cytosol]
   Genes: Ir9_Rh_01345

58. Putrescine transport via ABC system (periplasm) (PTRCabcpp), EC 3.6.3.31
   ATP [cytosol] + H2O [cytosol] + Putrescine [periplasm] → ADP [cytosol] + H+ [cytosol] + Phosphate [cytosol] + Putrescine [cytosol]
   Genes: Ir9_Rh_01116

59. L arganine reversible transport via proton symport (ARGt2r)
   L-Arginine [extracellular space] + H+ [extracellular space] → L-Arginine [cytosol] + H+ [cytosol]
   Genes: Ir9_Rh_01001

60. L-arginine transport via diffusion (extracellular to periplasm) (ARGtex)
   L-Arginine [extracellular space] ⇌ L-Arginine [periplasm]

61. L-arginine transport via ABC system (periplasm) (ARGabcpp), EC 3.6.3.21
   L-Arginine [periplasm] + ATP [cytosol] + H2O [cytosol] → ADP [cytosol] + L-Arginine [cytosol] + H+ [cytosol] + Phosphate [cytosol]
   Genes: Ir9_Rh_00484

62. L-asparagine transport via ABC system (ASNabc)
   L-Asparagine [extracellular space] + ATP [cytosol] + H2O [cytosol] → ADP [cytosol] + L-Asparagine [cytosol] + H+ [cytosol] + Phosphate [cytosol]
   Genes: Ir9_Rh_00484

63. L-aspartate transport via ABC system (ASPabc), EC 3.6.3.21
   L-Aspartate [extracellular space] + ATP [cytosol] + H2O [cytosol] → ADP [cytosol] + L-Aspartate [cytosol] + H+ [cytosol] + Phosphate [cytosol]
   Genes: Ir9_Rh_00484

64. L-aspartate uptake via facillitated diffusion (ASPtpp)
   L-Aspartate [periplasm] ⇌ L-Aspartate [cytosol]

65. L-aspartate transport via ABC system (periplasm) (ASPabcpp), EC 3.6.3.21
   L-Aspartate [periplasm] + ATP [cytosol] + H2O [cytosol] → ADP [cytosol] + L-Aspartate [cytosol] + H+ [cytosol] + Phosphate [cytosol]
   Genes: Ir9_Rh_00484

66. Aspartate transport via proton symport (2 H) (periplasm) (ASPt2_2pp)
   L-Aspartate [periplasm] + 2 H+ [periplasm] → L-Aspartate [cytosol] + 2 H+ [cytosol]
   Genes: Ir9_Rh_00802

67. L-aspartate transport in via proton symport (periplasm) (ASPt2pp)
   L-Aspartate [periplasm] + H+ [periplasm] → L-Aspartate [cytosol] + H+ [cytosol]
   Genes: Ir9_Rh_00802

68. L aspartate reversible transport via proton symport (ASPt2r)
   L-Aspartate [extracellular space] + H+ [extracellular space] → L-Aspartate [cytosol] + H+ [cytosol]
   Genes: Ir9_Rh_00802

69. ATP synthase (four protons for one ATP) (periplasm) (ATPS4rpp), EC 3.6.3.14
   ADP [cytosol] + 4 H+ [periplasm] + Phosphate [cytosol] ⇌ ATP [cytosol] + H2O [cytosol] + 3 H+ [cytosol]
   Genes: Ir9_Rh_00352 or (Ir9_Rh_00352 and Ir9_Rh_00353)

70. Butyrate transport via diffusion (extracellular to periplasm) (BUTtex)
   Butyrate (n-C4:0) [extracellular space] ⇌ Butyrate (n-C4:0) [periplasm]
   Genes: Ir9_Rh_00313

71. Butyrate transport via proton symport, reversible (periplasm) (BUTt2rpp)
   Butyrate (n-C4:0) [periplasm] + H+ [periplasm] → Butyrate (n-C4:0) [cytosol] + H+ [cytosol]

72. Benzoate transport (diffusion) (BZt)
   Benzoate [extracellular space] ⇌ Benzoate [cytosol]
   Genes: none (spontaneous)

73. Benzoate transport via diffusion (extracellular to periplasm) (BZtex)
   Benzoate [extracellular space] ⇌ Benzoate [periplasm]
   Genes: Ir9_Rh_00313

74. Benzoate transport in via proton symport  2H (BZt2_pp)
   Benzoate [periplasm] + 2 H+ [periplasm] → Benzoate [cytosol] + 2 H+ [cytosol]
   Genes: Ir9_Rh_00802

75. CAt6
   Calcium [cytosol] + Sodium [extracellular space] ⇌ Calcium [extracellular space] + Sodium [cytosol]

76. Calcium (Ca+2) transport via diffusion (extracellular to periplasm) (CA2tex), EC 3.6.3.8
   Calcium [extracellular space] ⇌ Calcium [periplasm]
   Genes: Ir9_Rh_00313

77. Calcium / sodium antiporter (1:1) (CAt6pp)
   Calcium [cytosol] + Sodium [periplasm] ⇌ Calcium [periplasm] + Sodium [cytosol]

78. Chorismate transport inout via proton symport (CHORt2)
   Chorismate [extracellular space] + H+ [extracellular space] → Chorismate [cytosol] + H+ [cytosol]

79. Chloride (Cl-1) transport via diffusion (extracellular to periplasm) (CLtex)
   Chloride [extracellular space] ⇌ Chloride [periplasm]
   Genes: Ir9_Rh_00313

80. CMCBTFL
   Carboxymycobactin T (R=8 carbon, final carbon is carboxyl group) [cytosol] + Iron (Fe3+) [extracellular space] → Iron(III) chelated carboxymycobactin T (R=8 carbon, final carbon is carboxyl group) [cytosol]
   Genes: Ir9_Rh_01018

81. CMP transport inout via proton symport (CMPt6)
   CMP [extracellular space] + H+ [extracellular space] → CMP [cytosol] + H+ [cytosol]

82. CO2 transporter via diffusion (CO2t)
   CO2 [extracellular space] ⇌ CO2 [cytosol]
   Genes: none (spontaneous)

83. CO2 transport via diffusion (extracellular to periplasm) (CO2tex)
   CO2 [extracellular space] ⇌ CO2 [periplasm]
   Genes: Ir9_Rh_00313 (can also be spontaneous)

84. CO2 transporter via diffusion (periplasm) (CO2tpp)
   CO2 [periplasm] ⇌ CO2 [cytosol]
   Genes: none (spontaneous)

85. COAt
   CoA [extracellular space] ⇌ CoA [cytosol]

86. Cobalt (Co+2) transport via diffusion (extracellular to periplasm) (COBALT2tex)
   Co2+ [extracellular space] ⇌ Co2+ [periplasm]
   Genes: Ir9_Rh_00313

87. Cobalt transport in via permease (no H+) (COBALT2tpp)
   Co2+ [periplasm] → Co2+ [cytosol]
   Genes: Ir9_Rh_00025

88. Cobalt (Co+2) transport out via proton antiport (periplasm) (COBALT2t3pp)
   Co2+ [cytosol] + H+ [periplasm] → Co2+ [periplasm] + H+ [cytosol]
   Genes: Ir9_Rh_00424

89. Cobalt transport via ABC system (COabc)
   ATP [cytosol] + Co2+ [extracellular space] + H2O [cytosol] → ADP [cytosol] + Co2+ [cytosol] + H+ [cytosol] + Phosphate [cytosol]
   Genes: Ir9_Rh_00302

90. Co transport via diffusion (extracellular to periplasm) (COt_1)
   Carbon monoxide [extracellular space] ⇌ Carbon monoxide [periplasm]
   Genes: none (spontaneous)

91. Co transport via diffusion (periplasm to cytosol) (Cotpp)
   Carbon monoxide [periplasm] ⇌ Carbon monoxide [cytosol]
   Genes: none (spontaneous)

92. L-carnitine transport via ABC system (CRNabc)
   ATP [cytosol] + L-Carnitine [extracellular space] + H2O [cytosol] → ADP [cytosol] + L-Carnitine [cytosol] + H+ [cytosol] + Phosphate [cytosol]
   Genes: Ir9_Rh_00691

93. L-carnitine transport via diffusion (extracellular to periplasm) (CRNtex)
   L-Carnitine [extracellular space] ⇌ L-Carnitine [periplasm]

94. L-carnitine transport via ABC system (periplasm) (CRNabcpp)
   ATP [cytosol] + L-Carnitine [periplasm] + H2O [cytosol] → ADP [cytosol] + L-Carnitine [cytosol] + H+ [cytosol] + Phosphate [cytosol]
   Genes: Ir9_Rh_01117

95. L-carnitine outward transport (H+ antiport) (CRNt2rpp)
   L-Carnitine [periplasm] + H+ [periplasm] → L-Carnitine [cytosol] + H+ [cytosol]
   Genes: Ir9_Rh_00284 or Ir9_Rh_00434 or Ir9_Rh_00511

96. L-carnitine/D-carnitine antiporter (periplasm) (CRNt8pp)
   D-Carnitine [cytosol] + L-Carnitine [periplasm] → D-Carnitine [periplasm] + L-Carnitine [cytosol]

97. D-carnitine transport via ABC system (periplasm) (CRNDabcpp)
   ATP [cytosol] + D-Carnitine [periplasm] + H2O [cytosol] → ADP [cytosol] + D-Carnitine [cytosol] + H+ [cytosol] + Phosphate [cytosol]
   Genes: Ir9_Rh_01117

98. D-carnitine outward transport (H+ antiport) (CRNDt2rpp)
   D-Carnitine [periplasm] + H+ [periplasm] → D-Carnitine [cytosol] + H+ [cytosol]
   Genes: Ir9_Rh_00284 or Ir9_Rh_00434 or Ir9_Rh_00511

99. Crotonobetaine transport via ABC system (periplasm) (CTBTabcpp)
   ATP [cytosol] + Crotonobetaine [periplasm] + H2O [cytosol] → ADP [cytosol] + Crotonobetaine [cytosol] + H+ [cytosol] + Phosphate [cytosol]
   Genes: Ir9_Rh_01117

100. Cronobetaine outward transport (H+ antiport) (CTBTt2rpp)
   Crotonobetaine [periplasm] + H+ [periplasm] ⇌ Crotonobetaine [cytosol] + H+ [cytosol]
   Genes: Ir9_Rh_00284 or Ir9_Rh_00434 or Ir9_Rh_00511

101. Copper (Cu+2) transport via diffusion (extracellular to periplasm) (CU2tex)
   Copper [extracellular space] ⇌ Copper [periplasm]
   Genes: Ir9_Rh_00313

102. Copper transport via ABC system (periplasm) (CUabcpp), EC 3.6.3.4
   ATP [cytosol] + Copper [periplasm] + H2O [cytosol] → ADP [cytosol] + Copper [cytosol] + H+ [cytosol] + Phosphate [cytosol]
   Genes: Ir9_Rh_00626

103. Cupper transport via ton system  extracellular (CU2tonex)
   Copper [extracellular space] + H+ [periplasm] → Copper [periplasm] + H+ [cytosol]
   Genes: Ir9_Rh_01010

104. Cys Gly transport in via symport (CYSGLYt2ir)
   Cys Gly [extracellular space] + H+ [extracellular space] → Cys Gly [cytosol] + H+ [cytosol]

105. L-cysteine transport via ABC system (CYSabc), EC 3.6.3.21
   ATP [cytosol] + L-Cysteine [extracellular space] + H2O [cytosol] → ADP [cytosol] + L-Cysteine [cytosol] + H+ [cytosol] + Phosphate [cytosol]
   Genes: Ir9_Rh_00142 or Ir9_Rh_00484

106. L-cysteine transport via diffusion (extracellular to periplasm) (CYStex)
   L-Cysteine [extracellular space] ⇌ L-Cysteine [periplasm]

107. L-cysteine uptake via ABC system (periplasm) (CYSabcpp), EC 3.6.3.21
   ATP [cytosol] + L-Cysteine [periplasm] + H2O [cytosol] → ADP [cytosol] + L-Cysteine [cytosol] + H+ [cytosol] + Phosphate [cytosol]
   Genes: Ir9_Rh_00484

108. Cytochrome oxidase bd (ubiquinol-8: 2 protons) (CYTBD)
   2 H+ [cytosol] + 0.5 O2 [cytosol] + Ubiquinol-8 [cytosol] → H2O [cytosol] + 2 H+ [extracellular space] + Ubiquinone-8 [cytosol]
   Genes: Ir9_Rh_00872 and Ir9_Rh_00873

109. Cytochrome oxidase bd (ubiquinol-8: 2 protons) (periplasm) (CYTBDpp)
   2 H+ [cytosol] + 0.5 O2 [cytosol] + Ubiquinol-8 [cytosol] → H2O [cytosol] + 2 H+ [periplasm] + Ubiquinone-8 [cytosol]
   Genes: Ir9_Rh_00872 and Ir9_Rh_00873

110. Cytochrome c oxidase aa3  2 protons1 electron    periplasm (CYTCAA3pp)
   2 Ferrocytochrome c C42H53FeN8O6S2 [cytosol] + 2 H+ [cytosol] + 0.5 O2 [cytosol] → 2 Ferricytochrome c C42H52FeN8O6S2 [cytosol] + H2O [cytosol] + 2 H+ [periplasm]
   Genes: Ir9_Rh_01176 and Ir9_Rh_01180

111. Major Facilitator(MFS) TCDB:2.A.1.14.6 (Clt)
   Chloride [extracellular space] ⇌ Chloride [cytosol]

112. Chloride transport out via proton antiport (2:1) (periplasm) (CLt3_2pp)
   2 Chloride [cytosol] + H+ [periplasm] → 2 Chloride [periplasm] + H+ [cytosol]

113. D-alanine transport in via proton symport (periplasm) (DALAt2pp)
   D-Alanine [periplasm] + H+ [periplasm] → D-Alanine [cytosol] + H+ [cytosol]

114. Dodecanoate transport via proton symport (DDCAt2pp)
   Dodecanoate (n-C12:0) [periplasm] + H+ [periplasm] → Dodecanoate (n-C12:0) [cytosol] + H+ [cytosol]

115. DH23t
   2,3-Dihydroxybenzoate [cytosol] + H+ [cytosol] → 2,3-dihydroxybenzoate [extracellular space]

116. Diacetyl diffusion (DIACTt)
   Diacetyl [cytosol] ⇌ Diacetyl [extracellular space]

117. 5-Deoxy-D-ribose transport by diffusion (DRIBtex_1)
   5'-deoxyribose [cytosol] → 5'-deoxyribose [extracellular space]

118. 1-deoxy-d-xyluose transport (DXYLUDtex)
   1-deoxy-D-xylulose [extracellular space] ⇌ 1-deoxy-D-xylulose [periplasm]

119. 1-deoxy-d-xyluose transport (DXYLUDtpp)
   1-deoxy-D-xylulose [periplasm] + H+ [periplasm] → 1-deoxy-D-xylulose [cytosol] + H+ [cytosol]

120. Ethanolamine transport via diffusion  extracellular (ETHAt)
   Ethanolamine [extracellular space] ⇌ Ethanolamine [cytosol]

121. Ethanol transport via diffusion (extracellular to periplasm) (ETOHtex)
   Ethanol [extracellular space] ⇌ Ethanol [periplasm]
   Genes: Ir9_Rh_00313

122. Fatty-acid-CoA ligase (tetradecenoate transport via vectoral Co-A coupling) (FACOAL141t2pp)
   ATP [cytosol] + CoA [cytosol] + H+ [periplasm] + Tetradecenoate (n-C14:1) [periplasm] → AMP [cytosol] + H+ [cytosol] + Diphosphate [cytosol] + Tetradecenoyl-CoA (n-C14:1CoA) [cytosol]

123. Fatty-acid-CoA ligase (hexadecanoate transport via vectoral Co-A coupling) (FACOAL160t2pp)
   ATP [cytosol] + CoA [cytosol] + H+ [periplasm] + Hexadecanoate (n-C16:0) [periplasm] → AMP [cytosol] + H+ [cytosol] + Palmitoyl-CoA (n-C16:0CoA) [cytosol] + Diphosphate [cytosol]

124. Fatty-acid-CoA ligase (hexadecenoate transport via vectoral Co-A coupling) (FACOAL161t2pp)
   ATP [cytosol] + CoA [cytosol] + H+ [periplasm] + Hexadecenoate (n-C16:1) [periplasm] → AMP [cytosol] + H+ [cytosol] + Hexadecenoyl-CoA (n-C16:1CoA) [cytosol] + Diphosphate [cytosol]

125. Formaldehyde extrusion pump (FALDep)
   Formaldehyde [cytosol] + H+ [periplasm] → Formaldehyde [extracellular space] + H+ [cytosol]
   Genes: Ir9_Rh_01197 and Ir9_Rh_01202

126. Iron (II) transport via ABC system (FE2abc)
   ATP [cytosol] + Fe2+ [extracellular space] + H2O [cytosol] → ADP [cytosol] + Fe2+ [cytosol] + H+ [cytosol] + Phosphate [cytosol]
   Genes: Ir9_Rh_00145

127. Iron (Fe+2) transport out via proton antiport (periplasm) (FE2t3pp)
   Fe2+ [cytosol] + H+ [periplasm] → Fe2+ [periplasm] + H+ [cytosol]
   Genes: Ir9_Rh_00424

128. Iron (II) transport via ABC system (GTP) (periplasm) (FE2Gabcpp)
   Fe2+ [periplasm] + GTP [cytosol] + H2O [cytosol] → Fe2+ [cytosol] + GDP [cytosol] + H+ [cytosol] + Phosphate [cytosol]
   Genes: Ir9_Rh_00289 or Ir9_Rh_00738

129. Iron (II) transport via ABC system (periplasm) (FE2abcpp)
   ATP [cytosol] + Fe2+ [periplasm] + H2O [cytosol] → ADP [cytosol] + Fe2+ [cytosol] + H+ [cytosol] + Phosphate [cytosol]
   Genes: Ir9_Rh_00738

130. Iron (II) transport via diffusion (extracellular to periplasm) (FE2tex)
   Fe2+ [extracellular space] ⇌ Fe2+ [periplasm]
   Genes: Ir9_Rh_00313 or Ir9_Rh_00738

131. Iron  II  transport (FE2t)
   Fe2+ [extracellular space] → Fe2+ [cytosol]
   Genes: Ir9_Rh_00011

132. Ferric-dicitrate transport via ton system (extracellular) (FE3DCITtonex)
   Fe(III)dicitrate [extracellular space] + H+ [periplasm] → Fe(III)dicitrate [periplasm] + H+ [cytosol]
   Genes: Ir9_Rh_01010 or (Ir9_Rh_01010 and Ir9_Rh_01011)

133. Iron transport from ferric-dicitrate via ABC system (periplasm) (FE3DCITabcpp)
   ATP [cytosol] + Fe(III)dicitrate [periplasm] + H2O [cytosol] → ADP [cytosol] + 2 Citrate [cytosol] + Iron (Fe3+) [cytosol] + H+ [cytosol] + Phosphate [cytosol]

134. Citrate transport out via proton antiport (periplasm) (CITt3pp)
   Citrate [cytosol] + H+ [periplasm] → Citrate [periplasm] + H+ [cytosol]

135. Citrate proton symport periplasm (CITt_kt)
   Citrate [periplasm] + H+ [periplasm] → Citrate [cytosol] + H+ [cytosol]
   Genes: Ir9_Rh_01574

136. Iron (III) transport via ABC system (FE3abc), EC 3.6.3.30
   ATP [cytosol] + Iron (Fe3+) [extracellular space] + H2O [cytosol] → ADP [cytosol] + Iron (Fe3+) [cytosol] + H+ [cytosol] + Phosphate [cytosol]
   Genes: Ir9_Rh_00302

137. Iron (III) transport via diffusion (extracellular to periplasm) (FE3tex)
   Iron (Fe3+) [extracellular space] ⇌ Iron (Fe3+) [periplasm]
   Genes: Ir9_Rh_00313

138. Iron (III) transport via ABC system (GTP) (periplasm) (FE3Gabcpp)
   Iron (Fe3+) [periplasm] + GTP [cytosol] + H2O [cytosol] → Iron (Fe3+) [cytosol] + GDP [cytosol] + H+ [cytosol] + Phosphate [cytosol]
   Genes: Ir9_Rh_00289